N-pyridazin-3-yl-4-(3-((5-(trifluoromethyl)pyridin-2-yl)oxy)benzylidene)piperidine-1-carboxamide
Rattus norvegicus, Comparative Toxicogenomics Database, MeSH C560620

N-pyridazin-3-yl-4-(3-((5-(trifluoromethyl)pyridin-2-yl)oxy)benzylidene)piperidine-1-carboxamide results in decreased expression of protein:
- Actn1, Akr1b1, Alb, Anxa11, Anxa5, Brsk1, Calb1, Calr, Cct2, Cd200, Cdk5, Clta, Ctnna2, Cttn, Cyc1, Ddx39b, Dgkb, Dstn, Eif4a2, Enoph1, Epn2, Fhit, Fsd1, Gabra1, Git1, Gria2, Gsn, Hapln1, Hba-a2, Hebp1, Hmox2, Hnrnpa3, Hnrnpk, Hsd17b10, Hsp90aa1, Iars2, Itpa, Lmnb1, Lrpprc, Map2k1, Mpi, Myadm, Myh11, Naxe, Ncam1, Ndufb5, Ndufs7, Nptn, Ntrk2, Nudc, Pa2g4, Pfkp, Phyhip, Pkm, Ppp1r7, Ppp1r9a, Prps1, Psmb4, Ptk2b, Rpl11, Rpl18, Rpl19, Rpl4, Rps11, Sec14l2, Sfxn5, Sgsm1, Slc1a2, Slc25a3, Sptan1, Sptb, Sptbn2, Tmpo, Tomm70, Ttyh1, Vdac2, Vgf, Xpo1, Ywhae (PMID 34058248)

N-pyridazin-3-yl-4-(3-((5-(trifluoromethyl)pyridin-2-yl)oxy)benzylidene)piperidine-1-carboxamide results in increased expression of protein:
- Actc1, Adam23, Aldh7a1, Anxa7, Appl1, Atp5f1a, Atp6v1f, Atxn10, Cacna2d1, Chordc1, Ckb, Clic4, Cops4, Cops6, Csrp1, Ddost, Dpysl2, Eef1a1, Eef1a2, Epb41l3, Epm2aip1, Erp29, Gabarapl2, Gabrb1, Gad2, Gsk3b, Lasp1, Madd, Ndufa2, Nefl, Nefm, Pacs1, Pcyox1, Pfas, Pfdn5, Pgd, Pgm2l1, Pgm3, Ppp2r5c, Praf2, Psmb5, Psmd14, Psmd4, Rab21, Rock2, Rtcb, Rufy3, Sgip1, Sirt5, Slc17a6, Slc4a4, Slc6a11, Sult4a1, Tuba4a, Tubb5 (PMID 34058248)

N-pyridazin-3-yl-4-(3-((5-(trifluoromethyl)pyridin-2-yl)oxy)benzylidene)piperidine-1-carboxamide results in decreased activity of protein:
- Faah (PMID 26558620)
